Curated chemical-gene interactions, Comparative Toxicogenomics Database
Organism: Cavia porcellus

The compound results in increased activity of protein:
- AHR (PMID 25654323)

Compound: 2,4,4',5-tetrachlorobiphenyl (MeSH C541132)
